Protein modification in Mus musculus (Mouse)

Class: Protein modification

Member: Protein phosphatase Mn(2+)-dependent 1K, gene Ppm1k, UniProt Q8BXN7, EC 3.1.3.16, 3.1.3.52
  O-phospho-L-seryl-[3-methyl-2-oxobutanoate dehydrogenase] + H2O => L-seryl-[3-methyl-2-oxobutanoate dehydrogenase] + phosphate [RHEA:77247]
  O-phospho-L-seryl-[protein] + H2O => L-seryl-[protein] + phosphate [RHEA:20629] PMID:19411760
  Cofactors: Mn(2+)
  Location: Mitochondrion matrix
  Evidence for the pathway: by similarity
